# Dubermatinib
KEGG drug group DG03093

## Class
Antineoplastic
DG01918  Tyrosine kinase inhibitor
DG01917  Receptor tyrosine kinase inhibitor

## Members
D11732  Dubermatinib (USAN/INN)
D11733  Dubermatinib tartrate (USAN)
